Reaction: Acceptor + Ethyl (S)-mandelate <-> Reduced acceptor + Ethyl 2-oxo-2-phenylacetate (SABIO-RK)

Pseudomonas putida: (S)-mandelate dehydrogenase (EC 1.1.99.31).
  - Acceptor + Ethyl (S)-mandelate => Ethyl 2-oxo-2-phenylacetate + Reduced acceptor; pH 7.5, 4 °C; concentration(Ethyl (S)-mandelate) 0 to 0.025 M, Km(Ethyl (S)-mandelate) 0.0024 ± 0.0002 M, rate const. 382 ± 21 s^-1, concentration(unknown compound) 2.5e-05 M, rate const. 80 ± 9.5 s^-1, kcat 78 ± 3 s^-1
  - Ethyl (S)-mandelate + Acceptor => Ethyl 2-oxo-2-phenylacetate + Reduced acceptor; kcat 204 ± 7 s^-1, Km(Ethyl (S)-mandelate) 0.0029 ± 0.0003 M, Kd(Ethyl (S)-mandelate) 0.0051 ± 0.0006 M